Pathway figure: The regulation of oxidative phosphorylation (OXPHOS) by calcium ions
Paper: The pyruvate generator is a common phenomenon in mitochondria from different rat and mouse brain regions. Grazyna Debska‐Vielhaber, et al. FEBS Lett. 2026 May 23;600(12). PMC13284805, F1
Possible Homo sapiens genes, matched automatically to the figure's text: GC, MCU, GOT2, MDH1, MAL, MDH2, PC, GAPDH
Possible Mus musculus genes, matched automatically to the figure's text: Gc, Mcu, Got2, Mdh1, Mal, Mdh2, pc, Gapdh, H20

Caption: Schematic illustration of the regulation of oxidative phosphorylation (OXPHOS) by calcium ions. Red boxes denote the pyruvate generator (mitochondrial ‘gas pedal’), which consists of pure malate–aspartate shuttle (MAS) together with pyruvate‐producing enzymes. This system is activated by low cytoplasmic Ca2+ concentrations that do not engage the mitochondrial calcium uniporter (MCU). The MAS comprises: the Ca2+‐sensitive aralar (AGC1) and the oxoglutarate carrier (OGC)—antiporters that import glutamate and malate into matrix while exporting aspartate and α‐ketoglutarate, two cytosolic enzymes—glutamate‐oxaloacetate transaminase (GOT1) and malate dehydrogenase (MDH1), as well as two mitochondrial isoforms—GOT2 and MDH2. In the cytosol, GOT1 and MDH1 regenerate the MAS substrates, so substrate concentrations remain constant during shuttle activity. The cytosolic part of MAS oxidizes NADH to NAD+, whereas the mitochondrial part reduces NAD+ to NADH. Consequently, the MAS transfers only reducing equivalents (hydride ions) derived from lactate into the mitochondria without moving carbon skeletons. This tight coupling of pure MAS with oxidative pyruvate formation—often referred to as a complete MAS—constitutes an efficient, Ca2+ cyt‐regulated pyruvate generator. Pyruvate generated in the cytosol is imported into matrix with high efficiency by the pyruvate carrier (PC), where it enters the tricarboxylic‐acid (TCA) cycle and ultimately supplies reducing equivalents to the electron‐transport chain (ETC). Glutamate can also enter the matrix independently of Ca2+ via the glutamate carrier (GC). Inside the matrix, glutamate dehydrogenase (GDH) converts glutamate to α‐ketoglutarate, which then feeds the TCA cycle. Blue dotted lines depict the classical OXPHOS activation pathway: Ca2+ uptake through MCU followed by activation of mitochondrial dehydrogenases—isocitrate dehydrogenase (ICDH), α‐ketoglutarate dehydrogenase (α‐KGDH), and pyruvate dehydrogenase (PDH). This route requires elevated cytosolic Ca2+ because MCU has a low affinity for Ca2+. AcCoA, acetyl coenzyme A; AOA, amino‐acetic acid; Asp, aspartate; Cin, cinnamate; GAPDH, glyceraldehyde‐3‐phosphate dehydrogenase; Glu, glutamate; α‐KG, α‐ketoglutarate; Mal, malate; NAD+, oxidized nicotinamide adenine dinucleotide; NADH, reduced nicotinamide adenine dinucleotide; OAA, oxaloacetate; Pyr, pyruvate
